putrescine biosynthesis I

Organism: Arabidopsis thaliana
Source: AraCyc 15.0

Reactions in order:
1. H+ + L-arginine => CO2 + agmatine (EC 4.1.1.19; ARGDECARBOX-RXN)
   enzyme: arginine decarboxylase, encoded by AT2G16500.1; evidence: author statement
   enzyme: arginine decarboxylase, encoded by AT4G34710.1; evidence: experimental, PMID 10481069
2. H2O + agmatine => urea + putrescine (EC 3.5.3.11; AGMATIN-RXN)
   no enzyme is linked to this step in the database

Genes (2): ADC1, ADC2

Identifier: PWY-40
Pathway class: Putrescine Biosynthesis
Linked pathways: putrescine -> spermidine biosynthesis I
Evidence: experimental
References: PMID 10481069

Summary:
About This Pathway

This pathway was studied mostly in enterobacteria, but it was also found in the mycobacteria Mycobacterium phlei and Mycobacterium smegmatis [PMID 13192096] and in the Gram positive bacterium Bacillus subtilis [PMID 9723923]. In Arabidopsis, several enzymes have been predicted to have agmatinase activity. In view of this prediction, this pathway has been retained in the database although the activity of those enzymes remains to be experimentally verified [PMID 12634339].
